Wrestling and Wrapping: A Perspective on SUMO Proteins in Schwann Cells
Wrestling and Wrapping: A Perspective on SUMO Proteins in Schwann Cells. Iman F. Fergani, et al. Biomolecules. 2021 Jul;11(7):1055. PMC8301837, F2

Putative substrates and speculated consequences of their SUMOylation in Schwann cells during PNS development. Sumo2 was found to be enriched in Schwann cell protrusions extending towards neuronal preparations, suggesting that SUMOylation may be involved in axoglial interaction and myelination. Rac1 is necessary for proper radial sorting and myelination by Schwann cells through the formation of radial lamellipodia, and, in MEFs, Rac1 SUMOylation is required for GTP loading/GTPase activity consequently leading to lamellipodia-ruffle formation. SUMOylation may control Schwann cell proliferation and differentiation by stimulating the autophosphorylation and subsequent activation of the Focal Adhesion Kinase (FAK). The stability and degradation of the effector of the Hippo pathway YAP could be modulated by SUMO conjugation in Schwann cells consequently affecting their functioning. Liver Kinase B1 (LKB1) is required for proper peripheral nerve myelination by Schwann cells, where SUMOylation may affect its interaction with other proteins (such as AMPK) and translocation to the nucleus. Similarly, SUMOylation of Lipin-1 enhances its nuclear shuttling and its function as a transcriptional co-activator in neurons; this might be a conserved mechanism in Schwann cells thus regulating lipid metabolism. SUMOylation could be also involved in the regulation of Schwann cell gene expression by affecting the transcriptional activity of SOX10 and/or by epigenetic mechanisms mediated by the histone deacetylases HDAC1/2. Krox20, a critical regulator of Schwann cells, acts as a E3 ligase facilitating the SUMOylation of Nab proteins, possibly impacting on development and myelination of peripheral nerves. SUMOylation may also affect negative regulators of myelination, like the Notch Intracellular Domain (NICD); its modification by SUMO conjugation prevents shuttling to the nucleus and therefore reduces the transcription of downstream target genes. The downregulation of Notch signaling by Krox20, which notably can act as a SUMO ligase, is necessary for the normal onset of myelination. Although not directly demonstrated, the cell adhesion molecule L1 seems to be SUMOylated in Schwann cells, which promotes its cleavage by cathepsin E and subsequent translocation to the nucleus.

Possible Homo sapiens genes, matched automatically to the figure's text: SOX10, NOTCH1, PAK1
Possible Mus musculus genes, matched automatically to the figure's text: Sox10, Notch1, Pak1
